Possible Homo sapiens genes, matched automatically to the figure's text: MGA, SI, PTS, GRB2, DAO
Possible Mus musculus genes, matched automatically to the figure's text: Mga, Pts, Grb2, Dao

Caption: Schematic overview of the effects of Saccharomyces boulardii CNCM I-745 on enzymes within the small intestine. Even though not all mechanistic details are understood, the following mechanism appears plausible from the published literature: the yeast provides increased levels of polyamines, which are taken up by a polyamine transport system (PTS) and/or function as signalling molecules (other signals are also possible). As a result, translation, transcription, and kinase activities are activated, thereby inducing an increased expression of digestive enzymes, uptake transporter SGLT1 (sodium glucose cotransporter 1), and IAP (intestinal alkaline phosphatase) (likely, other targets of induction remain to be discovered). Polyamines are also generally observed to induce growth. One observed negative feedback mechanism is the increase in the polyamine degradation enzyme DAO (diamine oxidase). In addition, the yeast provides enzymes of its own, which help digest the supplied food, for the profit of both yeast and host. The combined effects will lead to an improved nutrient absorption, as well as to a faster adaptation towards a normal situation, in case that the small intestine is perturbed by disease or other causes for nutrient malabsorption. As an extra effect, the S. boulardii CNCM I-745-induced increase in alkaline phosphatase activities will inactivate toxins and reduce inflammatory signals. Abbreviations and brief explanations: APN, aminopepedidase N (alanyl aminopeptidase, neutral brush border aminopeptidase, N-aminopeptidase) – digests peptides generated from hydrolysis of proteins by gastric and pancreatic proteases, upregulated in response to S. boulardii .,DAO, diamine oxidase – degrades histamine as well as polyamines, is released from the intestinal mucosa via vesicles, and carried to the circulation by the lymphatics. As a negative feedback, DAO is upregulated in response to S. boulardii.IAP, intestinal alkaline phosphatase – dephosphorylates lipopolysaccharides derived from the cell wall of gram negative bacteria, preventing transmigration of bacteria across the epithelium; dephosphorylates other potentially pro-inflammatory ligands; upregulated in response to S. boulardii.GRB2-SHC-CrkII-Ras-GAP-Raf-ERK1,2 – proteins of the MAPK pathway, including adaptor proteins SHC, CrkII, and GRB2, linking a signal receptor to a guanine nucleotide exchange factor (SOS). A signal results in an activated ERK dimer, which regulates targets in the cytosol and also translocates to the nucleus, where it phosphorylates transcription factors, which in turn regulate gene expression, most likely including genes involved in upregulation of enzyme activity. The MAPK pathway gets activated in response to S. boulardii.,LPH, lactase-phlorizin hydrolase – digestive enzyme with 2 domains, one splitting, among others, lactose, cellobiose o-nitrophenyl- β-glucopyranoside, and o-nitrophenyl- β-galactopyranoside, and the other splitting, among others, phlorizin, β-glycopyranosylceramides, and m-nitrophenyl- β-glucopyranoside. Upregulated in response to S. boulardii.,,MGA, maltase-glucoamylase – α-glucosidase containing 2 domains with differing substrate specificity on maltose/starch and glucose oligomers with α(1→4) bonds; upregulated in response to S. boulardii.,,,SI, sucrase-isomaltase – α-glucosidase containing 2 domains with overlapping substrate specificity, hydrolysing oligomers with (1→6)-α-d-glucosidic linkages including sucrose; upregulated in response to S. boulardii.,SGLT1, sodium glucose cotransporter – transports glucose into enterocytes while exporting sodium; upregulated in response to S. boulardii.PI3K, phosphatidylinositol-3 kinase.PTS, polyamine transport system.
Paper: Saccharomyces boulardii CNCM I-745 Improves Intestinal Enzyme Function: A Trophic Effects Review. Margret I Moré, et al. Clin Med Insights Gastroenterol. 2018;11:1179552217752679. PMC5808955, F1
Pathway figure: Schematic overview of the effects of Saccharomyces boulardii CNCM I-745 on enzymes within the small intestine
